Glycan: (GlcNAc)2 (Man)6
KEGG glycan G00245

[Properties]
- Mass: 1397.3
- Composition: (GlcNAc)2 (Man)6

[References]
- Fu D et al. A detailed structural characterization of ribonuclease B oligosaccharides by 1H NMR spectroscopy and mass spectrometry. Carbohydr Res 261:173-86 (1994) PMID:7954510
- Kimura Y et al. N-linked oligosaccharides of glycoproteins from Ginkgo biloba pollen, an allergenic pollen. Biosci Biotechnol Biochem 65:2001-6 (2001) PMID:11676012
- Misaki R et al. Glycoproteins secreted from suspension-cultured tobacco BY2 cells have distinct glycan structures from intracellular glycoproteins. Biosci Biotechnol Biochem 65:2482-8 (2001) PMID:11791722
- Cipollo JF et al. The fine structure of Caenorhabditis elegans N-glycans. J Biol Chem 277:49143-57 (2002) PMID:12361949
- Olczak M and Watorek W. Processing of N-glycans of two yellow lupin phosphohydrolases during seed maturation and dormancy. Phytochemistry 61:645-55 (2002) PMID:12423885
